One subsystem of iSFV_1184, a genome-scale metabolic model of Shigella flexneri 5 str. 8401: 271 reactions and 6 genes (part 2 of 2).

- (R)-Glycerate [extracellular space] <-> (R)-Glycerate [periplasm]. D-glycerate transport via diffusion (extracellular to periplasm), encoded by phoE [SFV_0289] or ompF [SFV_0931] or ompN or ompC [SFV_2290]. MetaNetX MNXR100323.
- Glycine [extracellular space] <-> Glycine [periplasm]. Glycine transport via diffusion (extracellular to periplasm), encoded by phoE [SFV_0289] or ompF [SFV_0931] or ompN or ompC [SFV_2290]. MetaNetX MNXR100371.
- Glycolate [extracellular space] <-> Glycolate [periplasm]. Glycolate transport via diffusion (extracellular to periplasm), encoded by phoE [SFV_0289] or ompF [SFV_0931] or ompN or ompC [SFV_2290]. Rhea 29448, 29450; MetaNetX MNXR100333.
- Glycerol [extracellular space] <-> Glycerol [periplasm]. Glycerol transport via diffusion (extracellular to periplasm), encoded by phoE [SFV_0289] or ompF [SFV_0931] or ompN or ompC [SFV_2290]. Rhea 29676, 29678; MetaNetX MNXR100343.
- Hydrogen [extracellular space] <-> Hydrogen [periplasm]. Hydrogen transport via diffusion (extracellular to periplasm), encoded by phoE [SFV_0289] or ompF [SFV_0931] or ompN or ompC [SFV_2290]. MetaNetX MNXR100495.
- H+ [extracellular space] <-> H+ [periplasm]. Proton transport via diffusion (extracellular to periplasm), encoded by ompF [SFV_0931] or ompN or ompC [SFV_2290] or phoE [SFV_0289]. Rhea 34980, 34981; MetaNetX MNXR100765.
- 3-hydroxycinnamic acid [extracellular space] <-> 3-hydroxycinnamic acid [periplasm]. 3-hydroxycinnamic acid transport via diffusion (extracellular to periplasm), encoded by phoE [SFV_0289] or ompF [SFV_0931] or ompN or ompC [SFV_2290]. MetaNetX MNXR100571.
- L-Idonate [extracellular space] <-> L-Idonate [periplasm]. L-idonate transport via diffusion (extracellular to periplasm), encoded by phoE [SFV_0289] or ompF [SFV_0931] or ompN or ompC [SFV_2290]. MetaNetX MNXR100804.
- Mercury charged 2 [extracellular space] <-> Mercury charged 2 [periplasm]. Mercury (Hg+2) transport via diffusion (extracellular to periplasm), encoded by phoE [SFV_0289] or ompF [SFV_0931] or ompN or ompC [SFV_2290]. Rhea 32815, 32817; MetaNetX MNXR100625.
- L-Isoleucine [extracellular space] <-> L-Isoleucine [periplasm]. L-isoleucine transport via diffusion (extracellular to periplasm), encoded by phoE [SFV_0289] or ompF [SFV_0931] or ompN or ompC [SFV_2290]. MetaNetX MNXR100824.
- IMP [extracellular space] <-> IMP [periplasm]. IMP transport via diffusion (extracellular to periplasm), encoded by phoE [SFV_0289] or ompF [SFV_0931] or ompN or ompC [SFV_2290]. MetaNetX MNXR100831.
- Indole [extracellular space] <-> Indole [periplasm]. Indole transport via diffusion (extracellular to periplasm), encoded by phoE [SFV_0289] or ompF [SFV_0931] or ompN or ompC [SFV_2290]. MetaNetX MNXR100836.
- L-Histidine [extracellular space] <-> L-Histidine [periplasm]. L-histidine transport via diffusion (extracellular to periplasm), encoded by phoE [SFV_0289] or ompF [SFV_0931] or ompN or ompC [SFV_2290]. MetaNetX MNXR100649.
- Myo-Inositol [extracellular space] <-> Myo-Inositol [periplasm]. Inositol transport via diffusion (extracellular to periplasm), encoded by phoE [SFV_0289] or ompF [SFV_0931] or ompN or ompC [SFV_2290]. Rhea 32867, 32869; MetaNetX MNXR100848.
- L-Homoserine [extracellular space] <-> L-Homoserine [periplasm]. L-homoserine transport via diffusion (extracellular to periplasm), encoded by phoE [SFV_0289] or ompF [SFV_0931] or ompN or ompC [SFV_2290]. MetaNetX MNXR100678.
- GMP [extracellular space] <-> GMP [periplasm]. GMP transport via diffusion (extracellular to periplasm), encoded by ompN or ompC [SFV_2290] or phoE [SFV_0289] or ompF [SFV_0931]. MetaNetX MNXR100386.
- 3-(3-hydroxy-phenyl)propionate [extracellular space] <-> 3-(3-hydroxy-phenyl)propionate [periplasm]. 3-(3-hydroxyphenyl)propionate transport via diffusion (extracellular to periplasm), encoded by ompF [SFV_0931] or ompN or ompC [SFV_2290] or phoE [SFV_0289]. MetaNetX MNXR100697.
- Hexanoate (n-C6:0) [extracellular space] <-> Hexanoate (n-C6:0) [periplasm]. Hexanoate transport via diffusion (extracellular to periplasm), encoded by ompC [SFV_2290] or phoE [SFV_0289] or ompF [SFV_0931] or ompN. MetaNetX MNXR100750.
- Isethionic acid [extracellular space] <-> Isethionic acid [periplasm]. Isethionate transport via diffusion (extracellular to periplasm), encoded by phoE [SFV_0289] or ompF [SFV_0931] or ompN or ompC [SFV_2290]. MetaNetX MNXR100881.
- Hypoxanthine [extracellular space] <-> Hypoxanthine [periplasm]. Hypoxanthine transport via diffusion (extracellular to periplasm), encoded by phoE [SFV_0289] or ompF [SFV_0931] or ompN or ompC [SFV_2290]. MetaNetX MNXR100749.
- Potassium [extracellular space] <-> Potassium [periplasm]. Potassium transport via diffusion (extracellular to periplasm), encoded by phoE [SFV_0289] or ompF [SFV_0931] or ompN or ompC [SFV_2290]. Rhea 29463, 29464; MetaNetX MNXR100950.
- L-Lactate [extracellular space] <-> L-Lactate [periplasm]. L-lactate transport via diffusion (extracellular to periplasm), encoded by ompF [SFV_0931] or ompN or ompC [SFV_2290] or phoE [SFV_0289]. Rhea 34989, 34988; MetaNetX MNXR100999.
- L-alanine-D-glutamate [extracellular space] <-> L-alanine-D-glutamate [periplasm]. L-alanyl-D-glutamate transport via diffusion (extracellular to periplasm), encoded by ompC [SFV_2290] or ompN or phoE [SFV_0289] or ompF [SFV_0931]. Rhea 35127, 35128; MetaNetX MNXR101003.
- L-alanine-L-glutamate [extracellular space] <-> L-alanine-L-glutamate [periplasm]. L-alanyl-L-glutamate transport via diffusion (extracellular to periplasm), encoded by ompC [SFV_2290] or ompN or phoE [SFV_0289] or ompF [SFV_0931]. Rhea 35136, 35137; MetaNetX MNXR101005.
- Lactose [extracellular space] <-> Lactose [periplasm]. Lactose transport via diffusion (extracellular to periplasm), encoded by phoE [SFV_0289] or ompF [SFV_0931] or ompN or ompC [SFV_2290]. MetaNetX MNXR101027.
- L-Lysine [extracellular space] <-> L-Lysine [periplasm]. L-lysine transport via diffusion (extracellular to periplasm), encoded by phoE [SFV_0289] or ompF [SFV_0931] or ompN or ompC [SFV_2290]. MetaNetX MNXR101269.
- L-Leucine [extracellular space] <-> L-Leucine [periplasm]. L-leucine transport via diffusion (extracellular to periplasm), encoded by phoE [SFV_0289] or ompF [SFV_0931] or ompN or ompC [SFV_2290]. MetaNetX MNXR101057.
- L-Lyxose [extracellular space] <-> L-Lyxose [periplasm]. L-Lyxose transport via diffusion (extracellular to periplasm), encoded by phoE [SFV_0289] or ompF [SFV_0931] or ompN or ompC [SFV_2290]. MetaNetX MNXR101272.
- D-Malate [extracellular space] <-> D-Malate [periplasm]. D-Malate transport via diffusion (extracellular to periplasm), encoded by ompC [SFV_2290] or ompN or phoE [SFV_0289] or ompF [SFV_0931]. MetaNetX MNXR101341.
- Lipoate [extracellular space] <-> Lipoate [periplasm]. Lipoate transport via diffusion (extracellular to periplasm), encoded by ompN or ompC [SFV_2290] or ompF [SFV_0931] or phoE [SFV_0289]. Rhea 29755, 29758; MetaNetX MNXR101092.
- L-Malate [extracellular space] <-> L-Malate [periplasm]. Malate transport via diffusion (extracellular to periplasm), encoded by phoE [SFV_0289] or ompF [SFV_0931] or ompN or ompC [SFV_2290]. MetaNetX MNXR101367.
- D-Mannose 6-phosphate [extracellular space] <-> D-Mannose 6-phosphate [periplasm]. Mannose 6-phosphate transport via diffusion (extracellular to periplasm), encoded by phoE [SFV_0289] or ompF [SFV_0931] or ompN or ompC [SFV_2290]. MetaNetX MNXR101385.
- 2(alpha-D-Mannosyl)-D-glycerate [extracellular space] <-> 2(alpha-D-Mannosyl)-D-glycerate [periplasm]. 2-O-alpha-mannosyl-D-glycerate transport via diffusion (extracellular to periplasm), encoded by phoE [SFV_0289] or ompF [SFV_0931] or ompN or ompC [SFV_2290]. MetaNetX MNXR101395.
- D-Mannose [extracellular space] <-> D-Mannose [periplasm]. D-mannose transport via diffusion (extracellular to periplasm), encoded by phoE [SFV_0289] or ompF [SFV_0931] or ompN or ompC [SFV_2290]. MetaNetX MNXR101402.
- Melibiose [extracellular space] <-> Melibiose [periplasm]. Melibiose transport via diffusion (extracellular to periplasm), encoded by phoE [SFV_0289] or ompF [SFV_0931] or ompN or ompC [SFV_2290]. MetaNetX MNXR138589.
- Methanol [extracellular space] <-> Methanol [periplasm]. Methanol transport via diffusion (extracellular to periplasm), encoded by ompN or ompF [SFV_0931] or ompC [SFV_2290] or phoE [SFV_0289]. Rhea 34873, 34872; MetaNetX MNXR101464.
- S-Methyl-L-methionine [extracellular space] <-> S-Methyl-L-methionine [periplasm]. S-methyl-L-methionine transport via diffusion (extracellular to periplasm), encoded by phoE [SFV_0289] or ompF [SFV_0931] or ompN or ompC [SFV_2290]. MetaNetX MNXR101659.
- D-Methionine [extracellular space] <-> D-Methionine [periplasm]. D-methionine transport via diffusion (extracellular to periplasm), encoded by phoE [SFV_0289] or ompF [SFV_0931] or ompN or ompC [SFV_2290]. Rhea 34913, 34912; MetaNetX MNXR101473.
- L-Methionine Sulfoxide [extracellular space] <-> L-Methionine Sulfoxide [periplasm]. L-methionine S-oxide diffusion (extracellular), encoded by phoE [SFV_0289] or ompF [SFV_0931] or ompN or ompC [SFV_2290]. MetaNetX MNXR101483.
- D-Mannitol [extracellular space] <-> D-Mannitol [periplasm]. Mannitol transport via diffusion (extracellular to periplasm), encoded by phoE [SFV_0289] or ompF [SFV_0931] or ompN or ompC [SFV_2290]. MetaNetX MNXR101678.
- Manganese [extracellular space] <-> Manganese [periplasm]. Manganese (Mn+2) transport via diffusion (extracellular to periplasm), encoded by phoE [SFV_0289] or ompF [SFV_0931] or ompN or ompC [SFV_2290]. Rhea 28702, 28699; MetaNetX MNXR101670.
- L-methionine-R-sulfoxide [extracellular space] <-> L-methionine-R-sulfoxide [periplasm]. L-methionine R-oxide diffusion (extracellular), encoded by phoE [SFV_0289] or ompF [SFV_0931] or ompN or ompC [SFV_2290]. MetaNetX MNXR138593.
- L-Methionine [extracellular space] <-> L-Methionine [periplasm]. L-methionine transport via diffusion (extracellular to periplasm), encoded by phoE [SFV_0289] or ompF [SFV_0931] or ompN or ompC [SFV_2290]. MetaNetX MNXR101493.
- Molybdate [extracellular space] <-> Molybdate [periplasm]. Molybdate transport via diffusion (extracellular to periplasm), encoded by phoE [SFV_0289] or ompF [SFV_0931] or ompN or ompC [SFV_2290]. Rhea 34909, 34907; MetaNetX MNXR101690.
- Magnesium [extracellular space] <-> Magnesium [periplasm]. Magnesium (Mg+2) transport via diffusion (extracellular to periplasm), encoded by phoE [SFV_0289] or ompF [SFV_0931] or ompN or ompC [SFV_2290]. Rhea 29827, 29828; MetaNetX MNXR101507.
- Guanosine [extracellular space] <-> Guanosine [periplasm]. Guanosine transport via diffusion (extracellular to periplasm), encoded by phoE [SFV_0289] or ompF [SFV_0931] or ompN or ompC [SFV_2290]. MetaNetX MNXR100433.
- Minocycline [extracellular space] <-> Minocycline [periplasm]. Minocycline transport via diffusion (extracellular to periplasm), encoded by ompN or ompC [SFV_2290] or ompF [SFV_0931] or phoE [SFV_0289]. Rhea 35168, 35167; MetaNetX MNXR101582.
- Methanesulfonate [extracellular space] <-> Methanesulfonate [periplasm]. Methanesulfonate transport via diffusion (extracellular to periplasm), encoded by phoE [SFV_0289] or ompF [SFV_0931] or ompN or ompC [SFV_2290]. MetaNetX MNXR101742.
- Nitrous oxide [extracellular space] <-> Nitrous oxide [periplasm]. Nitrious oxide transport via diffusion (extracellular to periplasm), encoded by phoE [SFV_0289] or ompF [SFV_0931] or ompN or ompC [SFV_2290]. MetaNetX MNXR101797.
- Oxidized glutathione [extracellular space] <-> Oxidized glutathione [periplasm]. Glutathione (ox) transport via diffusion (extracellular to periplasm), encoded by phoE [SFV_0289] or ompF [SFV_0931] or ompN or ompC [SFV_2290]. MetaNetX MNXR100443.
- Nicotinate [extracellular space] <-> Nicotinate [periplasm]. Nicotinic acid transport via diffusion (extracellular to periplasm), encoded by phoE [SFV_0289] or ompF [SFV_0931] or ompN or ompC [SFV_2290]. MetaNetX MNXR101808.
- Nitric oxide [extracellular space] <-> Nitric oxide [periplasm]. Nitric oxide transport via diffusion (extracellular to periplasm), encoded by phoE [SFV_0289] or ompF [SFV_0931] or ompN or ompC [SFV_2290]. MetaNetX MNXR101998.
- Sodium [extracellular space] <-> Sodium [periplasm]. Sodium transport via diffusion (extracellular to periplasm), encoded by phoE [SFV_0289] or ompF [SFV_0931] or ompN or ompC [SFV_2290]. Rhea 34963, 34966; MetaNetX MNXR101804.
- Reduced glutathione [extracellular space] <-> Reduced glutathione [periplasm]. Glutathione transport via diffusion (extracellular to periplasm), encoded by phoE [SFV_0289] or ompF [SFV_0931] or ompN or ompC [SFV_2290]. MetaNetX MNXR100449.
- Ammonium [extracellular space] <-> Ammonium [periplasm]. Ammonia transport via diffusion (extracellular to periplasm), encoded by phoE [SFV_0289] or ompF [SFV_0931] or ompN or ompC [SFV_2290]. Rhea 28749, 28748; MetaNetX MNXR101950.
- Nickel [extracellular space] <-> Nickel [periplasm]. Nickel transport via diffusion (extracellular to periplasm), encoded by phoE [SFV_0289] or ompF [SFV_0931] or ompN or ompC [SFV_2290]. Rhea 29833, 29831; MetaNetX MNXR101958.
- NMN [extracellular space] <-> NMN [periplasm]. NMN transport via diffusion (extracellular to periplasm), encoded by phoE [SFV_0289] or ompF [SFV_0931] or ompN or ompC [SFV_2290]. Rhea 28485, 28483; MetaNetX MNXR101972.
- Nitrite [extracellular space] <-> Nitrite [periplasm]. Nitrite transport via diffusion (extracellular to periplasm), encoded by phoE [SFV_0289] or ompF [SFV_0931] or ompN or ompC [SFV_2290]. Rhea 28983, 28986; MetaNetX MNXR101912.
- Nitrate [extracellular space] <-> Nitrate [periplasm]. Nitrate transport via diffusion (extracellular to periplasm), encoded by ompN or phoE [SFV_0289] or ompF [SFV_0931] or ompC [SFV_2290]. Rhea 34924, 34926; MetaNetX MNXR101992.
- Superoxide anion [extracellular space] <-> Superoxide anion [periplasm]. Superoxide anion transport via diffusion (extracellular to periplasm), encoded by ompN or ompC [SFV_2290] or phoE [SFV_0289] or ompF [SFV_0931]. MetaNetX MNXR102089.
- O2 [extracellular space] <-> O2 [periplasm]. Oxygen transport via diffusion (extracellular to periplasm), encoded by phoE [SFV_0289] or ompF [SFV_0931] or ompN or ompC [SFV_2290]. MetaNetX MNXR102090.
- Octanoate (n-C8:0) [extracellular space] <-> Octanoate (n-C8:0) [periplasm]. Octanoate transport via diffusion (extracellular to periplasm), encoded by phoE [SFV_0289] or ompF [SFV_0931] or ompN or ompC [SFV_2290]. Rhea 29761, 29762; MetaNetX MNXR99126.
- GTP [extracellular space] <-> GTP [periplasm]. GTP transport via diffusion (extracellular to periplasm), encoded by phoE [SFV_0289] or ompF [SFV_0931] or ompN or ompC [SFV_2290]. MetaNetX MNXR100462.
- Ornithine [extracellular space] <-> Ornithine [periplasm]. Ornithine transport via diffusion (extracellular to periplasm), encoded by phoE [SFV_0289] or ompF [SFV_0931] or ompN or ompC [SFV_2290]. MetaNetX MNXR102223.
- Orotate [extracellular space] <-> Orotate [periplasm]. Orotate transport via diffusion (extracellular to periplasm), encoded by ompC [SFV_2290] or ompN or ompF [SFV_0931] or phoE [SFV_0289]. MetaNetX MNXR102230.
- Phenethylamine [extracellular space] <-> Phenethylamine [periplasm]. Phenethylamine transport via diffusion (extracellular to periplasm), encoded by phoE [SFV_0289] or ompF [SFV_0931] or ompN or ompC [SFV_2290]. Rhea 29745, 29744; MetaNetX MNXR102462.
- Phenylacetaldehyde [extracellular space] <-> Phenylacetaldehyde [periplasm]. Phenethylacetaldehyde transport via diffusion (extracellular to periplasm), encoded by phoE [SFV_0289] or ompF [SFV_0931] or ompN or ompC [SFV_2290]. MetaNetX MNXR102312.
- L-Phenylalanine [extracellular space] <-> L-Phenylalanine [periplasm]. L-phenylalanine transport via diffusion (extracellular to periplasm), encoded by phoE [SFV_0289] or ompF [SFV_0931] or ompN or ompC [SFV_2290]. Rhea 27952, 27951; MetaNetX MNXR102637.
- Phosphate [extracellular space] <-> Phosphate [periplasm]. Phosphate transport via diffusion (extracellular to periplasm), encoded by phoE [SFV_0289] or ompF [SFV_0931] or ompN or ompC [SFV_2290]. Rhea 32824, 32826; MetaNetX MNXR102871.
- Hydrogen peroxide [extracellular space] <-> Hydrogen peroxide [periplasm]. Hydrogen peroxide transport via diffusion (external), encoded by phoE [SFV_0289] or ompF [SFV_0931] or ompN or ompC [SFV_2290]. MetaNetX MNXR98640.
- Propanal [extracellular space] <-> Propanal [periplasm]. Propanal transport via diffusion (extracellular to periplasm), encoded by phoE [SFV_0289] or ompF [SFV_0931] or ompN or ompC [SFV_2290]. MetaNetX MNXR103071.
- H2O [extracellular space] <-> H2O [periplasm]. H2O transport via diffusion (extracellular to periplasm), encoded by ompA [SFV_0965] or SFV_3624 or ompC [SFV_2290] or phoE [SFV_0289] or ompN or ompF [SFV_0931] (can also be spontaneous). Rhea 29668, 29669; MetaNetX MNXR98641.
- Propionate (n-C3:0) [extracellular space] <-> Propionate (n-C3:0) [periplasm]. Propionate transport via diffusion, encoded by ompN or ompF [SFV_0931] or ompC [SFV_2290] or phoE [SFV_0289]. MetaNetX MNXR103094.
- Phenylpropanoate [extracellular space] <-> Phenylpropanoate [periplasm]. 3-phenylpropionate transport via diffusion (extracellular to periplasm), encoded by phoE [SFV_0289] or ompF [SFV_0931] or ompN or ompC [SFV_2290]. Rhea 29748, 29750; MetaNetX MNXR103136.
- Phosphonate [extracellular space] <-> Phosphonate [periplasm]. Phosphonate transport via diffusion (extracellular to periplasm), encoded by phoE [SFV_0289] or ompF [SFV_0931] or ompN or ompC [SFV_2290]. MetaNetX MNXR103151.
- (R)-Pantothenate [extracellular space] <-> (R)-Pantothenate [periplasm]. Pantothenate transport via diffusion (extracellular to periplasm), encoded by phoE [SFV_0289] or ompF [SFV_0931] or ompN or ompC [SFV_2290]. Rhea 34978, 34975; MetaNetX MNXR103051.
- Hydrogen sulfide [extracellular space] <-> Hydrogen sulfide [periplasm]. H2s transport via diffusion (extracellular to periplasm), encoded by phoE [SFV_0289] or ompF [SFV_0931] or ompN or ompC [SFV_2290]. MetaNetX MNXR100494.
- L-Prolinylglycine [extracellular space] <-> L-Prolinylglycine [periplasm]. L-Prolinylglycine transport via diffusion (extracellular to periplasm), encoded by phoE [SFV_0289] or ompF [SFV_0931] or ompN or ompC [SFV_2290]. MetaNetX MNXR103191.
- L-Proline [extracellular space] <-> L-Proline [periplasm]. L-proline transport via diffusion (extracellular to periplasm), encoded by ompN or ompC [SFV_2290] or phoE [SFV_0289] or ompF [SFV_0931]. MetaNetX MNXR103213.
- Psicoselysine [extracellular space] <-> Psicoselysine [periplasm]. Psicoselysine transporter via diffusion (extracellular), encoded by ompC [SFV_2290] or ompN or phoE [SFV_0289] or ompF [SFV_0931]. Rhea 28450, 28453; MetaNetX MNXR103228.
- Putrescine [extracellular space] <-> Putrescine [periplasm]. Putrescine transport via diffusion (extracellular to periplasm), encoded by phoE [SFV_0289] or ompF [SFV_0931] or ompN or ompC [SFV_2290]. MetaNetX MNXR103339.
- O-Phospho-L-serine [extracellular space] <-> O-Phospho-L-serine [periplasm]. Phospho-L-serine transport via diffusion (extracellular to periplasm), encoded by phoE [SFV_0289] or ompF [SFV_0931] or ompN or ompC [SFV_2290]. MetaNetX MNXR103246.
- Pyridoxamine [extracellular space] <-> Pyridoxamine [periplasm]. Pyridoxamine transport via diffusion (extracellular), encoded by ompC [SFV_2290] or ompF [SFV_0931] or ompN or phoE [SFV_0289]. Rhea 28468, 28467; MetaNetX MNXR103358.
- Pyridoxine [extracellular space] <-> Pyridoxine [periplasm]. Pyridoxine transport via diffusion (extracellular), encoded by ompC [SFV_2290] or ompF [SFV_0931] or ompN or phoE [SFV_0289]. Rhea 28472, 28470; MetaNetX MNXR103364.
- Pyridoxal [extracellular space] <-> Pyridoxal [periplasm]. Pyridoxal transport via diffusion (extracellular), encoded by ompC [SFV_2290] or ompF [SFV_0931] or ompN or phoE [SFV_0289]. Rhea 28462, 28465; MetaNetX MNXR103370.
- L-Serine [extracellular space] <-> L-Serine [periplasm]. L-serine transport via diffusion (extracellular to periplasm), encoded by phoE [SFV_0289] or ompF [SFV_0931] or ompN or ompC [SFV_2290]. Rhea 35033, 35034; MetaNetX MNXR104354.
- Pyruvate [extracellular space] <-> Pyruvate [periplasm]. Pyruvate transport via diffusion (extracellular to periplasm), encoded by phoE [SFV_0289] or ompF [SFV_0931] or ompN or ompC [SFV_2290]. MetaNetX MNXR103384.
- Quinate [extracellular space] <-> Quinate [periplasm]. Quinate transport via diffusion (extracellular to periplasm), encoded by ompC [SFV_2290] or ompN or phoE [SFV_0289] or ompF [SFV_0931]. Rhea 35197, 35195; MetaNetX MNXR103397.
- Shikimate [extracellular space] <-> Shikimate [periplasm]. Shikimate transport via diffusion (extracellular to periplasm), encoded by phoE [SFV_0289] or ompF [SFV_0931] or ompN or ompC [SFV_2290]. MetaNetX MNXR104394.
- Selenite [extracellular space] <-> Selenite [periplasm]. Selenite transport via diffusion (extracellular to periplasm), encoded by ompN or ompF [SFV_0931] or ompC [SFV_2290] or phoE [SFV_0289]. Rhea 34894, 34891; MetaNetX MNXR104325.
- Sulfur dioxide [extracellular space] <-> Sulfur dioxide [periplasm]. SO2 transport via diffusion (extracellular to periplasm), encoded by phoE [SFV_0289] or ompF [SFV_0931] or ompN or ompC [SFV_2290]. MetaNetX MNXR104456.
- Alpha-D-Ribose 5-phosphate [extracellular space] <-> Alpha-D-Ribose 5-phosphate [periplasm]. Ribose 5-phosphate transport via diffusion (extracellular to periplasm), encoded by phoE [SFV_0289] or ompF [SFV_0931] or ompN or ompC [SFV_2290]. MetaNetX MNXR103411.
- Sulfite [extracellular space] <-> Sulfite [periplasm]. Sulfite transport via diffusion (extracellular to periplasm), encoded by phoE [SFV_0289] or ompF [SFV_0931] or ompN or ompC [SFV_2290]. MetaNetX MNXR104460.
- Sulfate [extracellular space] <-> Sulfate [periplasm]. Sulfate transport via diffusion (extracellular to periplasm), encoded by phoE [SFV_0289] or ompF [SFV_0931] or ompN or ompC [SFV_2290]. Rhea 34983, 34984; MetaNetX MNXR104469.
- Spermidine [extracellular space] <-> Spermidine [periplasm]. Spermidine transport via diffusion (extracellular to periplasm), encoded by phoE [SFV_0289] or ompF [SFV_0931] or ompN or ompC [SFV_2290]. Rhea 35040, 35039; MetaNetX MNXR104495.
- D-Ribose [extracellular space] <-> D-Ribose [periplasm]. Ribose transport via diffusion (extracellular to periplasm), encoded by phoE [SFV_0289] or ompF [SFV_0931] or ompN or ompC [SFV_2290]. MetaNetX MNXR104036.
- L-Rhamnose [extracellular space] <-> L-Rhamnose [periplasm]. L-rhamnose transport via diffusion (extracellular to periplasm), encoded by ompC [SFV_2290] or phoE [SFV_0289] or ompF [SFV_0931] or ompN. Rhea 34995, 34998; MetaNetX MNXR104042.
- L-tartrate [extracellular space] <-> L-tartrate [periplasm]. Tartrate transport via diffusion (extracellular to periplasm), encoded by phoE [SFV_0289] or ompF [SFV_0931] or ompN or ompC [SFV_2290]. MetaNetX MNXR104724.
- Succinate [extracellular space] <-> Succinate [periplasm]. Succinate transport via diffusion (extracellular to periplasm), encoded by phoE [SFV_0289] or ompF [SFV_0931] or ompN or ompC [SFV_2290]. MetaNetX MNXR104619.
- Taurine [extracellular space] <-> Taurine [periplasm]. Taurine transport via diffusion (extracellular to periplasm), encoded by phoE [SFV_0289] or ompF [SFV_0931] or ompN or ompC [SFV_2290]. MetaNetX MNXR104733.
- Thiocyanate [extracellular space] <-> Thiocyanate [periplasm]. Thiocyanate transport via diffusion (extracellular to periplasm), encoded by phoE [SFV_0289] or ompF [SFV_0931] or ompN or ompC [SFV_2290]. MetaNetX MNXR104749.
- Sucrose [extracellular space] <-> Sucrose [periplasm]. Sucrose transport transport via diffusion (extracellular to periplasm), encoded by phoE [SFV_0289] or ompF [SFV_0931] or ompN or ompC [SFV_2290]. MetaNetX MNXR104641.
- Sulfoacetate [extracellular space] <-> Sulfoacetate [periplasm]. Sulfoaceate transport via diffusion (extracellular to periplasm), encoded by ompN or ompC [SFV_2290] or phoE [SFV_0289] or ompF [SFV_0931]. MetaNetX MNXR104646.
- D-tartrate [extracellular space] <-> D-tartrate [periplasm]. D-tartrate transport via diffusion (extracellular to periplasm), encoded by ompN or ompC [SFV_2290] or phoE [SFV_0289] or ompF [SFV_0931]. Rhea 35199, 35200; MetaNetX MNXR104722.
- Thymidine [extracellular space] <-> Thymidine [periplasm]. Thymidine transport via diffusion (extracellular to periplasm), encoded by phoE [SFV_0289] or ompF [SFV_0931] or ompN or ompC [SFV_2290]. MetaNetX MNXR104821.
- Trehalose [extracellular space] <-> Trehalose [periplasm]. Trehalose transport via diffusion (extracellular to periplasm), encoded by phoE [SFV_0289] or ompF [SFV_0931] or ompN or ompC [SFV_2290]. Rhea 17631, 17632; MetaNetX MNXR104933.
- Thiamin [extracellular space] <-> Thiamin [periplasm]. Thiamine transport via diffusion (extracellular to periplasm), encoded by phoE [SFV_0289] or ompF [SFV_0931] or ompN or ompC [SFV_2290]. MetaNetX MNXR131128.
- L-Threonine O-3-phosphate [extracellular space] <-> L-Threonine O-3-phosphate [periplasm]. Phospho-L-threonine transport via diffusion (extracellular to periplasm), encoded by phoE [SFV_0289] or ompF [SFV_0931] or ompN or ompC [SFV_2290]. MetaNetX MNXR104845.
- L-Tryptophan [extracellular space] <-> L-Tryptophan [periplasm]. L-tryptophan transport via diffusion (extracellular to periplasm), encoded by phoE [SFV_0289] or ompF [SFV_0931] or ompN or ompC [SFV_2290]. MetaNetX MNXR104949.
- Thiosulfate [extracellular space] <-> Thiosulfate [periplasm]. Thiosulfate transport via diffusion (extracellular to periplasm), encoded by phoE [SFV_0289] or ompF [SFV_0931] or ompN or ompC [SFV_2290]. Rhea 32808, 32810; MetaNetX MNXR104966.
- L-Threonine [extracellular space] <-> L-Threonine [periplasm]. L-threonine transport via diffusion (extracellular to periplasm), encoded by phoE [SFV_0289] or ompF [SFV_0931] or ompN or ompC [SFV_2290]. Rhea 35022, 35020; MetaNetX MNXR104852.
- Thymine [extracellular space] <-> Thymine [periplasm]. Thymine transport via diffusion (extracellular to periplasm), encoded by ompF [SFV_0931] or ompN or ompC [SFV_2290] or phoE [SFV_0289]. MetaNetX MNXR104853.
- Tetracycline [extracellular space] <-> Tetracycline [periplasm]. Tetracycline transport via diffusion (extracellular to periplasm), encoded by ompN or ompC [SFV_2290] or ompF [SFV_0931] or phoE [SFV_0289]. Rhea 35242, 35240; MetaNetX MNXR104976.
- Tungstate [extracellular space] <-> Tungstate [periplasm]. Tungstate transport via diffusion (extracellular to periplasm), encoded by ompC [SFV_2290] or ompN or phoE [SFV_0289] or ompF [SFV_0931]. Rhea 32842, 32841; MetaNetX MNXR104979.
- Trimethylamine N-oxide [extracellular space] <-> Trimethylamine N-oxide [periplasm]. Trimethylamine N-oxide transport via diffusion (extracellular to periplasm), encoded by phoE [SFV_0289] or ompF [SFV_0931] or ompN or ompC [SFV_2290]. MetaNetX MNXR104882.
- Trimethylamine [extracellular space] <-> Trimethylamine [periplasm]. Trimethylamine transport via diffusion (extracellular to periplasm), encoded by phoE [SFV_0289] or ompF [SFV_0931] or ompN or ompC [SFV_2290]. MetaNetX MNXR104884.
- Tyramine [extracellular space] <-> Tyramine [periplasm]. Tyramine transport via diffusion (extracellular to periplasm), encoded by phoE [SFV_0289] or ompF [SFV_0931] or ompN or ompC [SFV_2290]. MetaNetX MNXR104985.
- Phosphotyrosine [extracellular space] <-> Phosphotyrosine [periplasm]. Phopho-L-tyrosine transport via diffusion (extracellular to periplasm), encoded by ompC [SFV_2290] or phoE [SFV_0289] or ompF [SFV_0931] or ompN. MetaNetX MNXR104999.
- L-Tyrosine [extracellular space] <-> L-Tyrosine [periplasm]. L-tyrosine transport via diffusion (extracellular to periplasm), encoded by phoE [SFV_0289] or ompF [SFV_0931] or ompN or ompC [SFV_2290]. MetaNetX MNXR105002.
- UDP-N-acetyl-D-glucosamine [extracellular space] <-> UDP-N-acetyl-D-glucosamine [periplasm]. UDP-N-acetyl-D-glucosamine transport via diffusion (extracellular to periplasm), encoded by phoE [SFV_0289] or ompF [SFV_0931] or ompN or ompC [SFV_2290]. MetaNetX MNXR105021.
- UDP-N-acetyl-D-galactosamine [extracellular space] <-> UDP-N-acetyl-D-galactosamine [periplasm]. UDP-N-acetyl-D-galactosamine transport via diffusion (extracellular to periplasm), encoded by phoE [SFV_0289] or ompF [SFV_0931] or ompN or ompC [SFV_2290]. MetaNetX MNXR105046.
- UDPgalactose [extracellular space] <-> UDPgalactose [periplasm]. UDPgalactose transport via diffusion (extracellular to periplasm), encoded by phoE [SFV_0289] or ompF [SFV_0931] or ompN or ompC [SFV_2290]. MetaNetX MNXR105061.
- UMP [extracellular space] <-> UMP [periplasm]. UMP transport via diffusion (extracellular to periplasm), encoded by ompF [SFV_0931] or ompN or ompC [SFV_2290] or phoE [SFV_0289]. Rhea 27927, 27929; MetaNetX MNXR105127.
- UDP-D-glucuronate [extracellular space] <-> UDP-D-glucuronate [periplasm]. UDP-D-glucuronate transport via diffusion (extracellular to periplasm), encoded by phoE [SFV_0289] or ompF [SFV_0931] or ompN or ompC [SFV_2290]. MetaNetX MNXR105066.
- UDPglucose [extracellular space] <-> UDPglucose [periplasm]. UDPglucose transport via diffusion (extracellular to periplasm), encoded by phoE [SFV_0289] or ompF [SFV_0931] or ompN or ompC [SFV_2290]. MetaNetX MNXR143086.
- D-Sorbitol [extracellular space] <-> D-Sorbitol [periplasm]. D-sorbitol transport via diffusion (extracellular to periplasm), encoded by phoE [SFV_0289] or ompF [SFV_0931] or ompN or ompC [SFV_2290]. MetaNetX MNXR104288.
- Uracil [extracellular space] <-> Uracil [periplasm]. Uracil transport via diffusion (extracellular to periplasm), encoded by phoE [SFV_0289] or ompF [SFV_0931] or ompN or ompC [SFV_2290]. Rhea 27320, 28622; MetaNetX MNXR105147.
- Urea [extracellular space] <-> Urea [periplasm]. Urea transport via diffusion (extracellular to periplasm), encoded by phoE [SFV_0289] or ompF [SFV_0931] or ompN or ompC [SFV_2290]. Rhea 32802, 32799; MetaNetX MNXR105156.
- L-Valine [extracellular space] <-> L-Valine [periplasm]. L-valine transport via diffusion (extracellular to periplasm), encoded by phoE [SFV_0289] or ompF [SFV_0931] or ompN or ompC [SFV_2290]. Rhea 29706, 29703; MetaNetX MNXR105190.
- Xanthine [extracellular space] <-> Xanthine [periplasm]. Xanthine transport via diffusion (extracellular to periplasm), encoded by phoE [SFV_0289] or ompF [SFV_0931] or ompN or ompC [SFV_2290]. MetaNetX MNXR105226.
- Xanthosine 5'-phosphate [extracellular space] <-> Xanthosine 5'-phosphate [periplasm]. XMP transport via diffusion (extracellular to periplasm), encoded by phoE [SFV_0289] or ompF [SFV_0931] or ompN or ompC [SFV_2290]. MetaNetX MNXR105231.
- Xanthosine [extracellular space] <-> Xanthosine [periplasm]. Xanthosine transport via diffusion (extracellular to periplasm), encoded by phoE [SFV_0289] or ompF [SFV_0931] or ompN or ompC [SFV_2290]. MetaNetX MNXR105247.
- L-Xylulose [extracellular space] <-> L-Xylulose [periplasm]. L-xylulose transport via diffusion (extracellular to periplasm), encoded by phoE [SFV_0289] or ompF [SFV_0931] or ompN or ompC [SFV_2290]. MetaNetX MNXR138931.
- D-Xylose [extracellular space] <-> D-Xylose [periplasm]. D-xylose transport via diffusion (extracellular to periplasm), encoded by phoE [SFV_0289] or ompF [SFV_0931] or ompN or ompC [SFV_2290]. MetaNetX MNXR105270.
- Zinc [extracellular space] <-> Zinc [periplasm]. Zinc (Zn+2) transport via diffusion (extracellular to periplasm), encoded by phoE [SFV_0289] or ompF [SFV_0931] or ompN or ompC [SFV_2290]. Rhea 29353, 29351; MetaNetX MNXR105280.
- Selenate [extracellular space] <-> Selenate [periplasm]. Selenate transport via diffusion (extracellular to periplasm), encoded by ompN or ompF [SFV_0931] or ompC [SFV_2290] or phoE [SFV_0289]. Rhea 34889, 34887; MetaNetX MNXR104327.
- D Arabinose [extracellular space] <-> D Arabinose [periplasm]. D-arabinose transport via diffusion (extracellular to periplasm), encoded by phoE [SFV_0289] or ompF [SFV_0931] or ompN or ompC [SFV_2290]. MetaNetX MNXR95912.

Subsystem: Transport, Outer Membrane Porin